# ESAT-6 family protein
KEGG ortholog K14956
Symbol: esx, esat6, cfp10

Pathways:
- Tuberculosis (map05152)

Functional classification:
- KEGG Orthology (KO) > Brite Hierarchies > Protein families: signaling and cellular processes > Secretion system
- Secretion system > Type VII secretion system > ESX secretion system protein

Genes in model organisms:
- Mycobacterium tuberculosis H37Rv: esxG, esxH, esxI, esxJ, esxK, esxL, esxN, esxO, esxP, esxQ, esxR, esxS, esxT, esxU, esxV, esxW, esxB, esxA, esxC, esxD, esxE, esxF

Cross-references:
- COG: COG4842
- TC: 1.C.95.1 3.A.24.1 3.A.24.5

References:
- Pathak SK et al. Direct extracellular interaction between the early secreted antigen ESAT-6 of Mycobacterium tuberculosis and TLR2 inhibits TLR signaling in macrophages. Nat Immunol 8:610-8 (2007) doi:10.1038/ni1468
